Pathway figure: Radioprotection through a PKCD/SIRT6-dependent antioxidant response
Paper: PKCδ regulates DNA damage and cell death through a SIRT6/Nrf2-dependent antioxidant response. Trisiani Affandi, et al. Mol Cancer Res. 2025 Sep 04;23(9). PMC12354018, F7

Caption: When PKCδ is depleted, SIRT6 expression is increased, leading to enhanced NHEJ and HR DSB repair and increased cell survival and radioprotection. Cell survival is dependent on increased production of mitochondrial ROS and induction of a persistent Nrf2-dependent antioxidant pathway resulting in upregulation of antioxidant protein expression. Our studies suggest that SIRT6 is required for maintenance of the antioxidant response through activation of Nrf2. Created with BioRender.com
